Organism: Homo sapiens
Source: CORUM
Purification: coimmunoprecipitation
Reference: PMID 11533230

Subunits (3):
- SF3A1 (splicing factor 3a subunit 1): Splicing factor 3A subunit 1
- SF3A2 (splicing factor 3a subunit 2): Splicing factor 3A subunit 2
- SF3A3 (splicing factor 3a subunit 3): Splicing factor 3A subunit 3

Complex: SF3A1-SF3A2-SF3A3 complex
All SF3A subunits are essential for the formation of the mature 17S U2 snRNP and the prespliceosome.
Functions: nucleus; RNA splicing
